Automatic matches of the figure's words to Mus musculus gene names (unchecked): Cyp27a1, Cyp27b1, oh

Caption: Vitamin D synthesis. Main forms of vitamin D in nature are: vitamin D2 (ergocalciferol) that is photochemically synthesized in plants, and vitamin D3 (cholecalciferol) that is synthesized in the skin of animals and humans in response to sunlight. The synthetic pathway involves 25- and 1-alpha-hydroxylation of vitamin D2 and D3, in the liver and kidney, respectively. First hydroxylation occurs within the liver and lead to the formation of 25(OH)D or calcidiol; second hydroxylation occurs within the kidneys and constitutes the most biologically active hormonal form of vitamin D: 1,25(OH)2D, or calcitriol.
Paper: Vitamin D and Cancer. Laura Vuolo, et al. Front Endocrinol (Lausanne). 2012;3:58. PMC3355893, F1
Pathway figure: Vitamin D synthesis
